Pathway figure: Mechanisms underlying microglial response to peripheral inflammation.(A) Schematic representation of the signaling pathway underlying changes in microglial Ca2+signaling, induced by peripheral inflammation
Paper: The role of NLRP3 inflammasome for microglial response to peripheral inflammation. Olga Garaschuk. Neural Regen Res. 2021 Feb;16(2):294-295. PMC7896234, F1
Text mining of the figure suggests these Homo sapiens genes: IL1B, TRPM2, NLRP3

Caption: Mechanisms underlying microglial response to peripheral inflammation.(A) Schematic representation of the signaling pathway underlying changes in microglial Ca2+signaling, induced by peripheral inflammation. (B) Molecular mechanisms involved into the interplay between the increase in [Ca2+]i and the activation of the NLRP3 inflammasome. The boxed structure consisting of NLRP3, adaptor protein ASC and Pro-Caspase-1 represents the NLRP3 inflammasome. ADPR: ADP-ribose; ER: endoplasmic reticulum; IL: interleukin; IL-1R: IL-1β receptor; IP3: inositol 1,4,5-trisphosphate; MT: mitochondrion; mtDNA: mitochondrial DNA; mtROS: reactive oxygen species of mitochondrial origin; NF-κB: nuclear factor ‘kappa-light-chain-enhancer’ of activated B-cells; NLRP3: NACHT-, LRR- and pyrin (PYD)-domain-containing protein 3; P2X7: ionotropic ATP receptor; P2Y1, 2, 4, 6: metabotropic ATP receptors; PLC: phospholipase C; SOCE: store-operated Ca2+ entry channel; TNF-R: tumor necrosis factor-α receptor; TRPM2: transient receptor potential cation channel, subfamily M, member 2.
